MNXR207308: reaction in the MetaNetX namespace

Reaction: PMF (MNXM01) [side 1] + L-citrulline (MNXM1582139) [side 2] + L-arginine (MNXM739527) [side 1] = PMF (MNXM01) [side 2] + L-citrulline (MNXM1582139) [side 1] + L-arginine (MNXM739527) [side 2]
Mass and charge balanced. Transport between compartments.
Compounds:
- PMF (MNXM01; mnx:PMF), H, charge 1, SMILES [H+]
- L-citrulline (MNXM1582139; vmhM:citr_L), C6H13N3O3, charge 0, SMILES NC(=O)NCCC[C@H]([NH3+])C(=O)[O-]
- L-arginine (MNXM739527; chebi:32682), C6H15N4O2, charge 1, SMILES NC(=[NH2+])NCCC[C@H]([NH3+])C(=O)[O-]

The same reaction in each source database:
- VMH r2411: h [cytosol] + L-arginine [cytosol] + L-citrulline [mitochondrion] => h [mitochondrion] + L-arginine [mitochondrion] + L-citrulline [cytosol]
